Subunit: CXCL12
Organism: Homo sapiens

Complexes listed under this subunit:
- CXCL12 x2 [PDB; PDB:4lmq, PDB:2nwg, PDB:4uai, PDB:3hp3, PDB:2j7z, PDB:1a15, PDB:1qg7, PDB:2k01]